Reaction catalysed:
- a 2,3-saturated acyl-[ACP] + NAD(+) = a (2E)-enoyl-[ACP] + NADH + H(+)
Rhea reactions: a 2,3-saturated acyl-[ACP] + NAD(+) = a (2E)-enoyl-[ACP] + NADH + H(+) (RHEA:10240)
Pathways recorded on its proteins:
- Lipid metabolism; fatty acid biosynthesis (132)
- Cofactor biosynthesis; biotin biosynthesis (7)
- Lipid metabolism; mycolic acid biosynthesis (5)
- Secondary metabolite biosynthesis (4)
- Mycotoxin biosynthesis (2)
- Mycotoxin biosynthesis; aflatoxin biosynthesis (1)
- Mycotoxin biosynthesis; sterigmatocystin biosynthesis (1)
- Mycotoxin biosynthesis; HC-toxin biosynthesis (1)

Swiss-Prot proteins (150 in 140 organisms):
- Aeromonas salmonicida (strain A449): ASA_1682 (A4SLJ1)
- Aliivibrio fischeri (strain ATCC 700601 / ES114) (Vibrio fischeri): fabV (Q5E6G3)
- Aliivibrio fischeri (strain MJ11) (Vibrio fischeri): fabV (B5FCI7)
- Aliivibrio salmonicida (strain LFI1238) (Vibrio salmonicida (strain LFI1238)): fabV (B6EHQ2)
- Aquifex aeolicus (strain VF5): fabI (O67505)
- Arabidopsis thaliana (Mouse-ear cress): MOD1 (Q9SLA8)
- Aspergillus nidulans (strain FGSC A4 / ATCC 38163 / CBS 112.46 / NRRL 194 / M139) (Emericella nidulans): atnM (Q5AV07), pkiC (A0A1U8QK63), stcK (Q00706)
- Aspergillus oryzae (strain ATCC 42149 / RIB 40) (Yellow koji mold): oryfasB (Q2TXG3)
- Aspergillus parasiticus (strain ATCC 56775 / NRRL 5862 / SRRC 143 / SU-1): aflB (Q8TGA1)
- Bacillus cereus (strain ATCC 14579 / DSM 31 / CCUG 7414 / JCM 2152 / NBRC 15305 / NCIMB 9373 / NCTC 2599 / NRRL B-3711): fabI (Q81GI3)
- Bacillus subtilis (strain 168): fabI (P54616)
- Brassica napus (Rape): P80030
- Buchnera aphidicola subsp. Acyrthosiphon pisum (strain APS) (Acyrthosiphon pisum symbiotic bacterium): fabI (P57353)
- Buchnera aphidicola subsp. Baizongia pistaciae (strain Bp): fabI (Q89AM1)
- Buchnera aphidicola subsp. Schizaphis graminum (strain Sg): fabI (Q8K9Q6)
- Burkholderia ambifaria (strain ATCC BAA-244 / DSM 16087 / CCUG 44356 / LMG 19182 / AMMD) (Burkholderia cepacia (strain AMMD)): fabV (Q0B677)
- Burkholderia ambifaria (strain MC40-6): fabV (B1Z1S8)
- Burkholderia cenocepacia (strain ATCC BAA-245 / DSM 16553 / LMG 16656 / NCTC 13227 / J2315 / CF5610) (Burkholderia cepacia (strain J2315)): fabV (B4EKD5)
- Burkholderia cenocepacia (strain HI2424): fabV (A0B3G1)
- Burkholderia lata (strain ATCC 17760 / DSM 23089 / LMG 22485 / NCIMB 9086 / R18194 / 383): fabV (Q39B48)
- Burkholderia mallei (strain ATCC 23344): fabV (Q62L02)
- Burkholderia mallei (strain NCTC 10229): fabV (A2S3E6)
- Burkholderia mallei (strain NCTC 10247): fabV (A3MJ23)
- Burkholderia mallei (strain SAVP1): fabV (A1V3D9)
- Burkholderia multivorans (strain ATCC 17616 / 249): fabV (A9ALQ1)
- Burkholderia orbicola (strain AU 1054): fabV (Q1BJC5)
- Burkholderia orbicola (strain MC0-3): fabV (B1K4I6)
- Burkholderia pseudomallei (strain 1106a): fabV (A3NU97)
- Burkholderia pseudomallei (strain 1710b): fabV (Q3JT99)
- Burkholderia pseudomallei (strain 668): fabV (A3N8J6)
- Burkholderia pseudomallei (strain K96243): fabV (Q63TE9)
- Burkholderia thailandensis (strain ATCC 700388 / DSM 13276 / CCUG 48851 / CIP 106301 / E264): fabV (Q2SV62)
- Burkholderia vietnamiensis (strain G4 / LMG 22486) (Burkholderia cepacia (strain R1808)): fabV (A4JK23)
- Candida albicans (Yeast): FAS1 (P34731)
- Chromohalobacter israelensis (strain ATCC BAA-138 / DSM 3043 / CIP 106854 / NCIMB 13768 / 1H11) (Chromohalobacter salexigens): fabV (Q1QTN9)
- Cochliobolus carbonum (Maize leaf spot fungus) (Bipolaris zeicola): TOXC (Q92215)
- Colwellia psychrerythraea (strain 34H / ATCC BAA-681) (Vibrio psychroerythus): fabV (Q488Q1)
- Coxiella burnetii (strain CbuG_Q212) (Coxiella burnetii (strain Q212)): fabV (B6J235)
- Coxiella burnetii (strain CbuK_Q154) (Coxiella burnetii (strain Q154)): fabV (B6J5G0)
- Coxiella burnetii (strain Dugway 5J108-111): fabV (A9KD01)
- Coxiella burnetii (strain RSA 331 / Henzerling II): fabV (A9NB02)
- Coxiella burnetii (strain RSA 493 / Nine Mile phase I): fabV (Q83EP5)
- Cytophaga hutchinsonii (strain ATCC 33406 / DSM 1761 / CIP 103989 / NBRC 15051 / NCIMB 9469 / D465): fabV (Q11W68)
- Dothistroma septosporum (strain NZE10 / CBS 128990) (Red band needle blight fungus) (Mycosphaerella pini): hexB (M2XHU6)
- Edwardsiella ictaluri (strain 93-146): fabV (C5BFN7)
- Enterococcus faecalis (strain ATCC 700802 / V583): fabI (Q820V5)
- Erwinia tasmaniensis (strain DSM 17950 / CFBP 7177 / CIP 109463 / NCPPB 4357 / Et1/99): fabV (B2VET7)
- Escherichia coli (strain K12): fabI (P0AEK4)
- Escherichia coli O157:H7: fabI (P0AEK5)
- Flavobacterium johnsoniae (strain ATCC 17061 / DSM 2064 / JCM 8514 / BCRC 14874 / CCUG 350202 / NBRC 14942 / NCIMB 11054 / UW101) (Cytophaga johnsonae): fabV (A5FE91)
- Flavobacterium psychrophilum (strain ATCC 49511 / DSM 21280 / CIP 103535 / JIP02/86): fabV (A6H0N4)
- Gibberella zeae (strain ATCC MYA-4620 / CBS 123657 / FGSC 9075 / NRRL 31084 / PH-1) (Wheat head blight fungus) (Fusarium graminearum): FG00037 (I1S489)
- Haemophilus influenzae (strain ATCC 51907 / DSM 11121 / KW20 / Rd): fabI (P44432)
- Helicobacter pylori (strain ATCC 700392 / 26695) (Campylobacter pylori): fabI (O24990)
- Helicobacter pylori (strain J99 / ATCC 700824) (Campylobacter pylori J99): fabI (Q9ZMN7)
- Idiomarina loihiensis (strain ATCC BAA-735 / DSM 15497 / L2-TR): fabV (Q5QYR6)
- Marinomonas sp. (strain MWYL1): fabV (A6VZ98)
- Methylobacillus flagellatus (strain ATCC 51484 / DSM 6875 / VKM B-1610 / KT): fabV (Q1H0P3)
- Monascus ruber (Mold): pigK (A0A1C8AX29)
- Mycobacterium avium: inhA (O07400)
- Mycobacterium bovis (strain ATCC BAA-935 / AF2122/97): inhA (P0A5Y7)
- Mycobacterium tuberculosis (strain ATCC 25618 / H37Rv): inhA (P9WGR1)
- Mycobacterium tuberculosis (strain CDC 1551 / Oshkosh): inhA (P9WGR0)
- Mycolicibacterium smegmatis (strain ATCC 700084 / mc(2)155) (Mycobacterium smegmatis): inhA (P42829)
- Neisseria meningitidis serogroup B (strain ATCC BAA-335 / MC58): fabI (Q9K151)
- Nostoc sp. (strain PCC 7120 / SAG 25.82 / UTEX 2576): fabI (Q05069)
- Opitutus terrae (strain DSM 11246 / JCM 15787 / PB90-1): fabV (B1ZZ93)
- Oryza sativa subsp. japonica (Rice): Os08g0327400 (Q6Z0I4), Os09g0277800 (Q6H5J0)
- Paraburkholderia phytofirmans (strain DSM 17436 / LMG 22146 / PsJN) (Burkholderia phytofirmans): fabV (B2T4A8)
- Paraburkholderia xenovorans (strain LB400): fabV (Q13YR8)
- Photobacterium profundum (strain SS9): fabV1 (Q6LPG9), fabV2 (Q6LP67)
- Pseudoalteromonas atlantica (strain T6c / ATCC BAA-1087): fabV (Q15YQ7)
- Pseudoalteromonas translucida (strain TAC 125): fabV (Q3IHQ9)
- Pseudomonas aeruginosa (strain ATCC 15692 / DSM 22644 / CIP 104116 / JCM 14847 / LMG 12228 / 1C / PRS 101 / PAO1): fabI (Q9ZFE4), fabV (Q9HZP8)
- Pseudomonas aeruginosa (strain LESB58): fabV (B7V2Z1)
- Pseudomonas aeruginosa (strain UCBPP-PA14): fabV (Q02PB3)
- Pseudomonas fluorescens (strain ATCC BAA-477 / NRRL B-23932 / Pf-5): fabV (Q4KBE3)
- Pseudomonas fluorescens (strain SBW25): fabV (C3K5J5)
- Pseudomonas paraeruginosa (strain DSM 24068 / PA7) (Pseudomonas aeruginosa (strain PA7)): fabV (A6V3E8)
- Pseudomonas putida (strain ATCC 47054 / DSM 6125 / CFBP 8728 / NCIMB 11950 / KT2440): fabV (Q88E33)
- Pseudomonas putida (strain ATCC 700007 / DSM 6899 / JCM 31910 / BCRC 17059 / LMG 24140 / F1): fabV (A5W907)
- Pseudomonas putida (strain GB-1): fabV (B0KGW2)
- Pseudomonas putida (strain W619): fabV (B1J2V6)
- Psychromonas ingrahamii (strain DSM 17664 / CCUG 51855 / 37): fabV (A1SSJ9)
- Rhizobium meliloti (Ensifer meliloti) (Sinorhizobium meliloti): fabI (Q9X450)
- Rhizobium meliloti (strain 1021) (Ensifer meliloti) (Sinorhizobium meliloti): fabI1 (P58380), fabI2 (P58381)
- Rickettsia bellii (strain RML369-C): fabI (Q1RH28)
- Rickettsia conorii (strain ATCC VR-613 / Malish 7): fabI (Q92IC6)
- Rickettsia felis (strain ATCC VR-1525 / URRWXCal2) (Rickettsia azadi): fabI (Q4ULZ7)
- Rickettsia prowazekii (strain Madrid E): fabI (Q9ZDG4)
- Rickettsia typhi (strain ATCC VR-144 / Wilmington): fabI (Q68X10)
- Saccharomyces cerevisiae (strain ATCC 204508 / S288c) (Baker's yeast): FAS1 (P07149)
- Saccharophagus degradans (strain 2-40 / ATCC 43961 / DSM 17024): fabV (Q21HE4)
- Salmonella typhimurium (strain LT2 / SGSC1412 / ATCC 700720): fabI (P16657)
- Schizosaccharomyces pombe (strain 972 / ATCC 24843) (Fission yeast): fas1 (Q9UUG0)
- Serratia proteamaculans (strain 568): fabV (A8GD62)
- Shewanella amazonensis (strain ATCC BAA-1098 / SB2B): fabV (A1S4Y1)
- Shewanella baltica (strain OS155 / ATCC BAA-1091): fabV (A3D311)
- Shewanella baltica (strain OS185): fabV (A6WLQ7)
- Shewanella baltica (strain OS195): fabV (A9KWI3)
- Shewanella baltica (strain OS223): fabV (B8E5E3)
- Shewanella denitrificans (strain OS217 / ATCC BAA-1090 / DSM 15013): fabV (Q12LA9)
- Shewanella frigidimarina (strain NCIMB 400): fabV (Q07ZY9)
- Shewanella loihica (strain ATCC BAA-1088 / PV-4): fabV (A3QFX1)
- Shewanella oneidensis (strain ATCC 700550 / JCM 31522 / CIP 106686 / LMG 19005 / NCIMB 14063 / MR-1): fabV (Q8EG14)
- Shewanella pealeana (strain ATCC 700345 / ANG-SQ1): fabV (A8H609)
- Shewanella piezotolerans (strain WP3 / JCM 13877): fabV (B8CRF2)
- Shewanella putrefaciens (strain CN-32 / ATCC BAA-453): fabV (A4Y5I7)
- Shewanella sp. (strain W3-18-1): fabV (A1RL84)
- Shewanella woodyi (strain ATCC 51908 / MS32): fabV (B1KLT1)
- Shigella flexneri: fabI (P0AEK6)
- Streptomyces avermitilis (strain ATCC 31267 / DSM 46492 / JCM 5070 / NBRC 14893 / NCIMB 12804 / NRRL 8165 / MA-4680): fabV (Q93HE4)
- Synechocystis sp. (strain ATCC 27184 / PCC 6803 / Kazusa): fabI (P73016)
- Teredinibacter turnerae (strain ATCC 39867 / T7901): fabV (C5BQC9)
- Tolumonas auensis (strain DSM 9187 / NBRC 110442 / TA 4): fabV (C4LB77)
- Variovorax paradoxus (strain S110): fabV (C5CWP4)
- Vibrio cholerae serotype O1 (strain ATCC 39315 / El Tor Inaba N16961): fabV (Q9KRA3), fabV2 (Q9KLG0)
- Vibrio cholerae serotype O1 (strain ATCC 39541 / Classical Ogawa 395 / O395): fabV (A5EZM5)
- Vibrio parahaemolyticus serotype O3:K6 (strain RIMD 2210633): fabV1 (Q87QB9), fabV2 (Q87HT6)
- Vibrio vulnificus (strain CMCP6): fabV1 (Q8D8Y6), fabV2 (Q8D795)
- Vibrio vulnificus (strain YJ016): fabV1 (Q7MLJ0), fabV2 (Q7ME99)
- Xanthomonas campestris pv. campestris (strain 8004): fabV (Q4V0G3)
- Xanthomonas campestris pv. campestris (strain ATCC 33913 / DSM 3586 / NCPPB 528 / LMG 568 / P 25): fabV (Q8PE66)
- Xanthomonas citri pv. citri (strain 306): fabV (Q8PR25)
- Xanthomonas euvesicatoria pv. vesicatoria (strain 85-10) (Xanthomonas campestris pv. vesicatoria): fabV (Q3BZG2)
- Xanthomonas oryzae pv. oryzae (strain MAFF 311018): fabV (Q2P9J6)
- Xanthomonas oryzae pv. oryzae (strain PXO99A): fabV (B2SUY7)
- Xylella fastidiosa (strain 9a5c): fabV (Q9PCE6)
- Xylella fastidiosa (strain Temecula1 / ATCC 700964): fabV (Q87CN3)
- Yarrowia lipolytica (strain CLIB 122 / E 150) (Yeast) (Candida lipolytica): FAS1 (P34229)
- Yersinia enterocolitica serotype O:8 / biotype 1B (strain NCTC 13174 / 8081): fabV (A1JT88)
- Yersinia pestis: fabV (Q8Z9U1)
- Yersinia pestis (strain Pestoides F): fabV (A4TSK9)
- Yersinia pestis bv. Antiqua (strain Angola): fabV (A9R5S2)
- Yersinia pestis bv. Antiqua (strain Antiqua): fabV (Q1C0B2)
- Yersinia pestis bv. Antiqua (strain Nepal516): fabV (Q1CCJ2)
- Yersinia pseudotuberculosis serotype I (strain IP32953): fabV (Q663S5)
- Yersinia pseudotuberculosis serotype IB (strain PB1/+): fabV (B2K867)
- Yersinia pseudotuberculosis serotype O:1b (strain IP 31758): fabV (A7FPC3)
- Yersinia pseudotuberculosis serotype O:3 (strain YPIII): fabV (B1JRQ0)

This is EC 1.3.1.9, enoyl-[acyl-carrier-protein] reductase (NADH).
Other names: enoyl-ACP reductase; NADH-enoyl acyl carrier protein reductase; NADH-specific enoyl-ACP reductase
Class: Oxidoreductases (EC 1.-.-.-) > Acting on the CH-CH group of donors (EC 1.3.-.-) > With NAD(+) or NADP(+) as acceptor (EC 1.3.1.-)
Comments:
- The enzyme catalyzes an essential step in fatty acid biosynthesis, the reduction of the 2,3-double bond in enoyl-acyl-[acyl-carrier-protein] derivatives of the elongating fatty acid moiety.
- The enzyme from the bacterium Escherichia coli accepts substrates with carbon chain length from 4 to 18.
- The FAS-I enzyme from the bacterium Mycobacterium tuberculosis prefers substrates with carbon chain length from 12 to 24 carbons.
